Reaction: 1-Propanol + N,N-Dimethyl-4-nitrosoaniline <-> Propanal + 4-(Hydroxylamino)-N,N-dimethylaniline (SABIO-RK)

Methanosarcina barkeri: With other acceptors (EC 1.1.99). Source: Purification and characterization of an alcohol:N,N-dimethyl-4-nitrosoaniline oxidoreductase from the methanogen Methanosarcina barkeri DSM 804 strain Fusaro (PMID 9342243).
  N,N-Dimethyl-4-nitrosoaniline + 1-Propanol => Propanal + 4-(Hydroxylamino)-N,N-dimethylaniline; rate law Substrate inhibition; pH 7.2; Ki(1-Propanol) 0.72 M, Km(1-Propanol) 0.92 M, concentration(unknown compound) 0.001 mg/ml, concentration(N,N-Dimethyl-4-nitrosoaniline) 3.8e-05 M
Rhodococcus erythropolis: NDMA-dependent alcohol dehydrogenase (EC 1.1.99.36).
  N,N-Dimethyl-4-nitrosoaniline + 1-Propanol => Propanal + 4-(Hydroxylamino)-N,N-dimethylaniline; rate law Allosteric feedback inhibition; pH 7, 20 °C; Ki(1-Propanol) 0.0038 M, Km(1-Propanol) 3.7e-06 M, Vmax/Km(1-Propanol) 1.113e+04 s^-1 g^-1, Vmax 4.167e-05 mol s^-1 g^-1, concentration(N,N-Dimethyl-4-nitrosoaniline) 2.8e-05 M, concentration(1-Propanol) 1e-06 to 0.2 M